FAS-FADD-CASP8-CASP10 complex

Organism: Homo sapiens

Subunits:
Caspase-10 (CASP10, UniProt Q92851), EC 3.4.22.63. Involved in the activation cascade of caspases responsible for apoptosis execution. Recruited to both Fas- and TNFR-1 receptors in a FADD dependent manner. May participate in the granzyme B apoptotic pathways. Cleaves and activates caspase-3, -4, -6, -7, -8, and -9. Hydrolyzes the small- molecule substrates, Tyr-Val-Ala-Asp-|-AMC and Asp-Glu-Val-Asp-|-AMC.
Caspase-8 (CASP8, UniProt Q14790), EC 3.4.22.61. Most upstream protease of the activation cascade of caspases responsible for the TNFRSF6/FAS mediated and TNFRSF1A induced cell death. Binding to the adapter molecule FADD recruits it to either receptor. The resulting aggregate called death-inducing signaling complex (DISC) performs CASP8 proteolytic activation. The active dimeric enzyme is then liberated from the DISC and free to activate downstream apoptotic proteases. Proteolytic fragments of the N-terminal propeptide (termed CAP3, CAP5 and CAP6) are likely retained in the DISC. Cleaves and activates CASP3, CASP4, CASP6, CASP7, CASP9 and CASP10. May participate in the GZMB apoptotic pathways. Cleaves ADPRT. Hydrolyzes the small-molecule substrate, Ac-Asp-Glu-Val-Asp-|-AMC. Likely target for the cowpox virus CRMA death inhibitory protein. Isoform 5, isoform 6, isoform 7 and isoform 8 lack the catalytic site and may interfere with the pro-apoptotic activity of the complex.
FAS-associated death domain protein (FADD, UniProt Q13158). Apoptotic adaptor molecule that recruits caspase-8 or caspase-10 to the activated Fas (CD95) or TNFR-1 receptors. The resulting aggregate called the death-inducing signaling complex (DISC) performs caspase-8 proteolytic activation. Active caspase-8 initiates the subsequent cascade of caspases mediating apoptosis. Involved in interferon-mediated antiviral immune response, playing a role in the positive regulation of interferon signaling.
Tumor necrosis factor receptor superfamily member 6 (FAS, UniProt P25445). Receptor for TNFSF6/FASLG. The adapter molecule FADD recruits caspase-8 to the activated receptor. The resulting death-inducing signaling complex (DISC) performs caspase-8 proteolytic activation which initiates the subsequent cascade of caspases (aspartate-specific cysteine proteases) mediating apoptosis. FAS-mediated apoptosis may have a role in the induction of peripheral tolerance, in the antigen-stimulated suicide of mature T-cells, or both. The secreted isoforms 2 to 6 block apoptosis (in vitro).

Regulation:
FLICE-RIP2 Complex inhibits (-) FAS-FADD-CASP8-CASP10 complex